Relations of Homo sapiens CDC20P1 in Comparative Toxicogenomics Database, through Pathway Commons

CDC20P1 is affected by N-Nitrosopyrrolidine [PMID 32234424]; S-(1,2-dichlorovinyl)-L-cysteine [PMID 35811015]; lipopolysaccharide [PMID 35811015].